LINC01090 (Homo sapiens): relations recorded in Comparative Toxicogenomics Database

LINC01090 is affected by acrylamide [PMID 32763439]; benzo[a]pyrene [PMID 30157460].